R Group Synthesis in Homo sapiens
Subsystem of RECON1, a genome-scale metabolic model of Homo sapiens. It holds 50 reactions.

1. R group coenzyme a ligase (ARTCOAL1)
   Rtotal c + Coenzyme A <-> Rtotalcoa c  (cytosol)
   MetaNetX MNXR138062

2. R group to palmitate conversion (ARTPLM1)
   Rtotalcoa c <-> Palmitoyl-CoA (n-C16:0CoA)  (cytosol)
   MetaNetX MNXR96036

3. R group artificial flux (ARTFR11)
   Palmitoyl-CoA (n-C16:0CoA) -> R group 1 Coenzyme A homo sapiens  (cytosol)
   MetaNetX MNXR95969

4. R total flux 3 position (RTOT_3)
   R group 1 Coenzyme A homo sapiens + R group 2 Coenzyme A homo sapiens -> 2 Rtotal3coa c  (cytosol)
   MetaNetX MNXR138815

5. R group coenzyme a ligase (ARTCOAL3)
   R total 3 position + Coenzyme A <-> Rtotal3coa c  (cytosol)
   MetaNetX MNXR138062

6. R group to palmitate conversion (ARTPLM3)
   Rtotal3coa c <-> Palmitoyl-CoA (n-C16:0CoA)  (cytosol)
   MetaNetX MNXR96036

7. R group to palmitate conversion (ARTPLM2)
   Rtotal2coa c <-> Palmitoyl-CoA (n-C16:0CoA)  (cytosol)
   MetaNetX MNXR96036

8. R total flux (RTOT1)
   R group 1 Coenzyme A homo sapiens -> Rtotalcoa c  (cytosol)
   MetaNetX MNXR138800

9. R group coenzyme a ligase (ARTCOAL2)
   R total 2 position + Coenzyme A <-> Rtotal2coa c  (cytosol)
   MetaNetX MNXR138062

10. R group artificial flux (C16:1) (ARTFR12)
   Flavin adenine dinucleotide reduced [mitochondria] + Hexadecenoyl-CoA (n-C16:1CoA) [cytosol] -> R group 1 Coenzyme A homo sapiens [cytosol] + Flavin adenine dinucleotide oxidized [mitochondria]
   MetaNetX MNXR95971

11. R group artificial flux (ARTFR13)
   Tetradecanoyl-CoA (n-C14:0CoA) -> 0.875 R group 1 Coenzyme A homo sapiens  (cytosol)
   MetaNetX MNXR142627

12. R group artificial flux (C18:3, n-3) (ARTFR202)
   2 Flavin adenine dinucleotide reduced [mitochondria] + H+ [mitochondria] + Alpha-Linolenoyl-CoA [cytosol] + Nicotinamide adenine dinucleotide phosphate - reduced [mitochondria] -> 1.125 R group 2 Coenzyme A homo sapiens [cytosol] + 2 Flavin adenine dinucleotide oxidized [mitochondria] + Nicotinamide adenine dinucleotide phosphate [mitochondria]
   MetaNetX MNXR142629

13. R total flux 2 position (RTOT_2)
   R group 2 Coenzyme A homo sapiens + R group 4 Coenzyme A homo sapiens -> 2 Rtotal2coa c  (cytosol)
   MetaNetX MNXR104111

14. R total flux (RTOT2)
   R group 2 Coenzyme A homo sapiens -> Rtotalcoa c  (cytosol)
   MetaNetX MNXR138802

15. R group artificial flux (ARTFR203)
   2 Flavin adenine dinucleotide reduced [mitochondria] + H+ [mitochondria] + Gamma-linolenoyl-CoA [cytosol] + Nicotinamide adenine dinucleotide phosphate - reduced [mitochondria] -> 1.125 R group 2 Coenzyme A homo sapiens [cytosol] + 2 Flavin adenine dinucleotide oxidized [mitochondria] + Nicotinamide adenine dinucleotide phosphate [mitochondria]
   MetaNetX MNXR142631

16. R group artificial flux (ARTFR204)
   2 Flavin adenine dinucleotide reduced [mitochondria] + 2 H+ [mitochondria] + 2 Nicotinamide adenine dinucleotide phosphate - reduced [mitochondria] + Stearidonyl coenzyme A [cytosol] -> 1.125 R group 2 Coenzyme A homo sapiens [cytosol] + 2 Flavin adenine dinucleotide oxidized [mitochondria] + 2 Nicotinamide adenine dinucleotide phosphate [mitochondria]
   MetaNetX MNXR142633

17. R group artificial flux (ARTFR205)
   Dihomo-gamma-linolenyl coenzyme A [cytosol] + 2 Flavin adenine dinucleotide reduced [mitochondria] + H+ [mitochondria] + Nicotinamide adenine dinucleotide phosphate - reduced [mitochondria] -> 1.25 R group 2 Coenzyme A homo sapiens [cytosol] + 2 Flavin adenine dinucleotide oxidized [mitochondria] + Nicotinamide adenine dinucleotide phosphate [mitochondria]
   MetaNetX MNXR95981

18. R group artificial flux (ARTFR206)
   C20:4-CoA [cytosol] + 2 Flavin adenine dinucleotide reduced [mitochondria] + 2 H+ [mitochondria] + 2 Nicotinamide adenine dinucleotide phosphate - reduced [mitochondria] -> 1.25 R group 2 Coenzyme A homo sapiens [cytosol] + 2 Flavin adenine dinucleotide oxidized [mitochondria] + 2 Nicotinamide adenine dinucleotide phosphate [mitochondria]
   MetaNetX MNXR95983

19. R group artificial flux (ARTFR207)
   Arachidyl coenzyme A -> 1.25 R group 2 Coenzyme A homo sapiens  (cytosol)
   MetaNetX MNXR95985

20. R group artificial flux (ARTFR208)
   3 Flavin adenine dinucleotide reduced [mitochondria] + 2 H+ [mitochondria] + 2 Nicotinamide adenine dinucleotide phosphate - reduced [mitochondria] + Timnodonyl coenzyme A [cytosol] -> 1.25 R group 2 Coenzyme A homo sapiens [cytosol] + 3 Flavin adenine dinucleotide oxidized [mitochondria] + 2 Nicotinamide adenine dinucleotide phosphate [mitochondria]
   MetaNetX MNXR95987

21. R group artificial flux (ARTFR209)
   Adrenyl coenzyme A [cytosol] + 2 Flavin adenine dinucleotide reduced [mitochondria] + 2 H+ [mitochondria] + 2 Nicotinamide adenine dinucleotide phosphate - reduced [mitochondria] -> 1.375 R group 2 Coenzyme A homo sapiens [cytosol] + 2 Flavin adenine dinucleotide oxidized [mitochondria] + 2 Nicotinamide adenine dinucleotide phosphate [mitochondria]
   MetaNetX MNXR142635

22. R group artificial flux (ARTFR210)
   Flavin adenine dinucleotide reduced [mitochondria] + H+ [mitochondria] + Linoleic coenzyme A [cytosol] + Nicotinamide adenine dinucleotide phosphate - reduced [mitochondria] -> 1.125 R group 2 Coenzyme A homo sapiens [cytosol] + Flavin adenine dinucleotide oxidized [mitochondria] + Nicotinamide adenine dinucleotide phosphate [mitochondria]
   MetaNetX MNXR142637

23. R group artificial flux (ARTFR211)
   Clupanodonyl CoA [cytosol] + 3 Flavin adenine dinucleotide reduced [mitochondria] + 2 H+ [mitochondria] + 2 Nicotinamide adenine dinucleotide phosphate - reduced [mitochondria] -> 1.375 R group 2 Coenzyme A homo sapiens [cytosol] + 3 Flavin adenine dinucleotide oxidized [mitochondria] + 2 Nicotinamide adenine dinucleotide phosphate [mitochondria]
   MetaNetX MNXR142639

24. R group artificial flux (ARTFR212)
   Docosa-4,7,10,13,16-pentaenoyl coenzyme A [cytosol] + 3 Flavin adenine dinucleotide reduced [mitochondria] + 2 H+ [mitochondria] + 2 Nicotinamide adenine dinucleotide phosphate - reduced [mitochondria] -> 1.375 R group 2 Coenzyme A homo sapiens [cytosol] + 3 Flavin adenine dinucleotide oxidized [mitochondria] + 2 Nicotinamide adenine dinucleotide phosphate [mitochondria]
   MetaNetX MNXR142641

25. R group artificial flux (ARTFR213)
   Cervonyl coenzyme A [cytosol] + 3 Flavin adenine dinucleotide reduced [mitochondria] + 3 H+ [mitochondria] + 3 Nicotinamide adenine dinucleotide phosphate - reduced [mitochondria] -> 1.375 R group 2 Coenzyme A homo sapiens [cytosol] + 3 Flavin adenine dinucleotide oxidized [mitochondria] + 3 Nicotinamide adenine dinucleotide phosphate [mitochondria]
   MetaNetX MNXR142643

26. R group artificial flux (ARTFR31)
   Stearoyl-CoA (n-C18:0CoA) -> 1.125 R group 3 Coenzyme A homo sapiens  (cytosol)
   MetaNetX MNXR142645

27. R total flux (RTOT3)
   R group 3 Coenzyme A homo sapiens -> Rtotalcoa c  (cytosol)
   MetaNetX MNXR138804

28. R group artificial flux (ARTFR32)
   Flavin adenine dinucleotide reduced [mitochondria] + Octadecenoyl-CoA (n-C18:1CoA) [cytosol] -> 1.125 R group 3 Coenzyme A homo sapiens [cytosol] + Flavin adenine dinucleotide oxidized [mitochondria]
   MetaNetX MNXR142647

29. R group artificial flux (ARTFR33)
   Flavin adenine dinucleotide reduced [mitochondria] + Vaccenyl coenzyme A [cytosol] -> 1.125 R group 3 Coenzyme A homo sapiens [cytosol] + Flavin adenine dinucleotide oxidized [mitochondria]
   MetaNetX MNXR142649

30. R group artificial flux (ARTFR34)
   2 Flavin adenine dinucleotide reduced [mitochondria] + Linoelaidyl coenzyme A [cytosol] -> 1.125 R group 3 Coenzyme A homo sapiens [cytosol] + 2 Flavin adenine dinucleotide oxidized [mitochondria]
   MetaNetX MNXR142651

31. R group artificial flux (ARTFR41)
   Flavin adenine dinucleotide reduced [mitochondria] + Hexadecenoyl-CoA (n-C16:1CoA) [cytosol] -> R group 4 Coenzyme A homo sapiens [cytosol] + Flavin adenine dinucleotide oxidized [mitochondria]
   MetaNetX MNXR96007

32. R total flux (RTOT4)
   R group 4 Coenzyme A homo sapiens -> Rtotalcoa c  (cytosol)
   MetaNetX MNXR138806

33. R group artificial flux (ARTFR42)
   Flavin adenine dinucleotide reduced [mitochondria] + Octadecenoyl-CoA (n-C18:1CoA) [cytosol] -> 1.125 R group 4 Coenzyme A homo sapiens [cytosol] + Flavin adenine dinucleotide oxidized [mitochondria]
   MetaNetX MNXR142653

34. R group artificial flux (ARTFR43)
   Flavin adenine dinucleotide reduced [mitochondria] + Vaccenyl coenzyme A [cytosol] -> 1.125 R group 4 Coenzyme A homo sapiens [cytosol] + Flavin adenine dinucleotide oxidized [mitochondria]
   MetaNetX MNXR142655

35. R group artificial flux (ARTFR44)
   2 Flavin adenine dinucleotide reduced [mitochondria] + Linoelaidyl coenzyme A [cytosol] -> 1.125 R group 4 Coenzyme A homo sapiens [cytosol] + 2 Flavin adenine dinucleotide oxidized [mitochondria]
   MetaNetX MNXR142657

36. R group artificial flux (ARTFR45)
   Flavin adenine dinucleotide reduced [mitochondria] + Nervonyl coenzyme A [cytosol] -> 1.5 R group 4 Coenzyme A homo sapiens [cytosol] + Flavin adenine dinucleotide oxidized [mitochondria]
   MetaNetX MNXR96015

37. R group artificial flux (ARTFR46)
   Flavin adenine dinucleotide reduced [mitochondria] + Trans-Octadec-2-enoyl-CoA [cytosol] -> 1.125 R group 4 Coenzyme A homo sapiens [cytosol] + Flavin adenine dinucleotide oxidized [mitochondria]
   MetaNetX MNXR142659

38. R group artificial flux (ARTFR51)
   Lignocericyl coenzyme A -> 1.5 R group 5 Coenzyme A homo sapiens  (cytosol)
   MetaNetX MNXR96019

39. R total flux (RTOT5)
   R group 5 Coenzyme A homo sapiens -> Rtotalcoa c  (cytosol)
   MetaNetX MNXR138808

40. R group artificial flux (ARTFR52)
   Hexacosanoyl CoA n C260CoA -> 1.625 R group 5 Coenzyme A homo sapiens  (cytosol)
   MetaNetX MNXR142661

41. R group artificial flux (ARTFR53)
   Eicosatetranoyl coenzyme A [cytosol] + 2 Flavin adenine dinucleotide reduced [mitochondria] + 2 H+ [mitochondria] + 2 Nicotinamide adenine dinucleotide phosphate - reduced [mitochondria] -> 1.25 R group 5 Coenzyme A homo sapiens [cytosol] + 2 Flavin adenine dinucleotide oxidized [mitochondria] + 2 Nicotinamide adenine dinucleotide phosphate [mitochondria]
   MetaNetX MNXR96023

42. R group artificial flux (ARTFR54)
   3 Flavin adenine dinucleotide reduced [mitochondria] + 2 H+ [mitochondria] + 2 Nicotinamide adenine dinucleotide phosphate - reduced [mitochondria] + Tetracosapentaenoyl coenzyme A, n-6 [cytosol] -> 1.5 R group 5 Coenzyme A homo sapiens [cytosol] + 3 Flavin adenine dinucleotide oxidized [mitochondria] + 2 Nicotinamide adenine dinucleotide phosphate [mitochondria]
   MetaNetX MNXR96025

43. R group artificial flux (ARTFR55)
   3 Flavin adenine dinucleotide reduced [mitochondria] + 2 H+ [mitochondria] + 2 Nicotinamide adenine dinucleotide phosphate - reduced [mitochondria] + Tetracosapentaenoyl coenzyme A, n-3 [cytosol] -> 1.5 R group 5 Coenzyme A homo sapiens [cytosol] + 3 Flavin adenine dinucleotide oxidized [mitochondria] + 2 Nicotinamide adenine dinucleotide phosphate [mitochondria]
   MetaNetX MNXR96027

44. R group artificial flux (ARTFR56)
   2 Flavin adenine dinucleotide reduced [mitochondria] + 2 H+ [mitochondria] + 2 Nicotinamide adenine dinucleotide phosphate - reduced [mitochondria] + Tetracosatetraenoyl coenzyme A [cytosol] -> 1.5 R group 5 Coenzyme A homo sapiens [cytosol] + 2 Flavin adenine dinucleotide oxidized [mitochondria] + 2 Nicotinamide adenine dinucleotide phosphate [mitochondria]
   MetaNetX MNXR96029

45. R group artificial flux (ARTFR57)
   3 Flavin adenine dinucleotide reduced [mitochondria] + 3 H+ [mitochondria] + 3 Nicotinamide adenine dinucleotide phosphate - reduced [mitochondria] + Tetracosahexaenoyl coenzyme A [cytosol] -> 1.5 R group 5 Coenzyme A homo sapiens [cytosol] + 3 Flavin adenine dinucleotide oxidized [mitochondria] + 3 Nicotinamide adenine dinucleotide phosphate [mitochondria]
   MetaNetX MNXR96031

46. R group artificial flux (ARTFR61)
   Flavin adenine dinucleotide reduced [mitochondria] + Trans-Hexadec-2-enoyl-CoA [cytosol] -> R group 6 Coenzyme A homo sapiens [cytosol] + Flavin adenine dinucleotide oxidized [mitochondria]
   MetaNetX MNXR96033

47. R total flux (RTOT6)
   R group 6 Coenzyme A homo sapiens -> Rtotalcoa c  (cytosol)
   MetaNetX MNXR138810

48. R group to palmitate conversion (ARTPLM1m)
   Rtotalcoa c <-> Palmitoyl-CoA (n-C16:0CoA)  (mitochondria)
   MetaNetX MNXR96036

49. R group to palmitate conversion (ARTPLM2m)
   Rtotal2coa c <-> Palmitoyl-CoA (n-C16:0CoA)  (mitochondria)
   MetaNetX MNXR96036

50. R group to palmitate conversion (ARTPLM3m)
   Rtotal3coa c <-> Palmitoyl-CoA (n-C16:0CoA)  (mitochondria)
   MetaNetX MNXR96036